Organism: Homo sapiens
Source: GPCRdb, functional category of intercellular communication
Parent category: receptor

Members (6):
GPR107, GPR137, GPR143, GPR157, TMEM116, TPRA1

Category: other gpcrs